Caption: Experimental GDP-6-deoxy-l-gluco-heptose synthesis pathway. This experimental pathway was obtained using the surrogate 6-deoxy derivative generated by the C4/C6 dehydratase from the 6-deoxy-d-altro-heptose synthesis pathway DdahA. The pathway results from the combination of the CE, MS, and NMR spectroscopy analyses described in these studies.
Paper: Comparison of Predicted Epimerases and Reductases of the Campylobacter jejuni d-altro- and l-gluco-Heptose Synthesis Pathways. Matthew McCallum, et al. J Biol Chem. 2013 Jul 5;288(27):19569-19580. PMC3707658, F2
Pathway figure: Experimental GDP-6-deoxy-l-gluco-heptose synthesis pathway
